Reaction: CO2 + 2-phenylacetaldehyde = H(+) + 3-phenylpyruvate
Mass and charge balanced.

The same reaction in each source database:
- BiGG: CO2 CO2 + Phenylacetaldehyde = H+ + Phenylpyruvate
- KEGG: Phenylpyruvate <=> Phenylacetaldehyde + CO2
- MetaCyc: 3-phenyl-2-oxopropanoate + H+ => phenylacetaldehyde + CO2
- Rhea: 3-phenylpyruvate + H(+) = 2-phenylacetaldehyde + CO2
- ModelSEED: H+ + Phenylpyruvate = CO2 + alpha-Tolualdehyde
- VMH: h + keto-phenylpyruvate => Carbon dioxide + phenylacetaldehyde

Names: Phenylpyruvate decarboxylase; phenylpyruvate carboxy-lyase (phenylacetaldehyde-forming); Decarboxylase; Phenylpyruvate carboxy-lyase; R01377; phenylpyruvate carboxy-lyase; phenylpyruvate decarboxylase; PHENYLPYRUVATE-DECARBOXYLASE-RXN.n
EC numbers: 4.1.1.-; 4.1.1.43 (phenylpyruvate decarboxylase); 4.1.4.3
Source identifiers: BiGG PPYRDC, KEGG R01377, MetaCyc PHENYLPYRUVATE-DECARBOXYLASE-RXN, Rhea 14185, ModelSEED rxn01003, ModelSEED rxn20539, VMH PHPDC
MetaNetX MNXR125761
